# PGCKA1
Organism: Homo sapiens
Identifier: Q8IY42
Protein name: PDCD10 and GCKIII kinases-associated protein 1

Regulation collected from pathway and interaction resources:
- AR (Androgen receptor) regulates transcription of PGCKA1 [HTRIdb; PMID 20610535]
- E2F4 (Transcription factor E2F4) regulates transcription of PGCKA1 [HTRIdb; PMID 17531812]
- Binding partners, no direction known: PDCD10 [HINT, HuRI, IntAct; PMID 33961781, 25416956, 31515488, 32296183]

Intercellular roles and location: intracellular, plasma membrane